An enzyme

[Reaction]
an acyl-CoA + pseudotropine = CoA + an O-acylpseudotropine

[Reactions in KEGG]
Acetyl-CoA + Pseudotropine <=> CoA + Acetylpseudotropine (R06736)
Acyl-CoA + Pseudotropine <=> CoA + O-Acylpseudotropine (R08713)

[Substrates]
acyl-CoA; pseudotropine

[Products]
CoA; O-acylpseudotropine

[Pathways]
Tropane, piperidine and pyridine alkaloid biosynthesis (map00960)

Name of this enzyme: pseudotropine acyltransferase
EC 2.3.1.186
Class: Transferases > Acyltransferases > Transferring groups other than aminoacyl groups
Systematic name: acyl-CoA:pseudotropine O-acyltransferase
Also called: pseudotropine:acyl-CoA transferase; tigloyl-CoA:pseudotropine acyltransferase; acetyl-CoA:pseudotropine acyltransferase; pseudotropine acetyltransferase; pseudotropine tigloyltransferase; PAT (ambiguous)

[Comment]
This enzyme exhibits absolute specificity for the exo/3beta configuration found in pseudotropine as tropine (tropan-3alpha-ol; see EC 2.3.1.185, tropine acyltransferase) and nortropine are not substrates [1]. Acts on a wide range of aliphatic acyl-CoA derivatives, including acetyl-CoA, beta-methylcrotonyl-CoA and tigloyl-CoA [1].

[History]
EC 2.3.1.186 created 2008

[References]
Rabot S et al. Tigloyl-CoA:pseudotropine acyltransferase - an enzyme of tropane alkaloid biosynthesis. Phytochemistry 39:315-322 (1995)
Robins RJ et al. The formation of 3 alpha- and 3 beta-acetoxytropanes by Datura stramonium transformed root cultures involves two acetyl-CoA-dependent acyltransferases. FEBS Lett 292:293-7 (1991) PMID:1959620
Robins RJ et al. Esterification reactions in the biosynthesis of tropane alkaloids in transformed root cultures. Plant Cell, Tissue Organ Cult 38:241-247 (1994)
Boswell HD et al. Specificities of the enzymes of N-alkyltropane biosynthesis in Brugmansia and Datura. Phytochemistry 52:871-8 (1999) PMID:10626376
